Reaction: Anisole + GcoA <-> Enzyme-ligand complex (SABIO-RK)

Amycolatopsis sp.: With reduced flavin or flavoprotein as one donor, and incorporation of one atom of oxygen (EC 1.14.14), gcoA (P0DPQ7). Source: A promiscuous cytochrome P450 aromatic O-demethylase for lignin bioconversion (PMID 29950589).
  GcoA + Anisole => Enzyme-ligand complex